hymenialdisine
organism not stated, Comparative Toxicogenomics Database, MeSH C107079

Hymenialdisine results in decreased activity of protein:
- CHEK1, CSNK1A1, GSK3B, MAP2K1 (PMID 21615147)
